Organism: Psychrobacter sp. (strain PRwf-1)

Sub-pathway: S-adenosyl-L-methionine from L-methionine
Step 1 of 1: S-adenosylmethionine synthase, gene metK (PsycPRwf_0879), UniProt A5WDU0, EC 2.5.1.6
  L-methionine + ATP + H2O = S-adenosyl-L-methionine + phosphate + diphosphate [RHEA:21080]
  Cofactors: Mg(2+), K(+)
  Location: Cytoplasm
  Evidence for the pathway: by sequence model

Pathway: S-adenosyl-L-methionine biosynthesis (amino-acid biosynthesis) in Psychrobacter sp. (strain PRwf-1).
